Luteolin 7-O-glucuronide (cpd02215) in ModelSEED biochemistry

formula C21H17O12, charge -1, mass 461.0; SMILES O=C(O)[C@H]1O[C@@H](Oc2cc(O)c3c(=O)cc(-c4ccc([O-])c(O)c4)oc3c2)[C@H](O)[C@@H](O)[C@@H]1O; InChIKey VSUOKLTVXQRUSG-ZFORQUDYSA-M

Synonyms: 2-(3,4-dihydroxyphenyl)-7-(beta-D-glucopyranuronosyloxy)-4-oxo-4H-chromen-5-olate; Luteolin 7-O-beta-D-glucuronide; luteolin 7-O-beta-D-glucuronide

KEGG C03515; MetaCyc LUTEOLIN-7-O-BETA-D-GLUCURONIDE; ChEBI 77671

Formed in:
- UDPglucuronate + Luteolin <=> UDP + Luteolin 7-O-glucuronide (rxn02563, EC 2.4.1.189)
- H2O + Luteolin 7-O-beta-D-diglucuronide <=> Luteolin 7-O-glucuronide + beta-D-Glucuronic acid (rxn46905)
Consumed in:
- UDPglucuronate + Luteolin 7-O-glucuronide <=> UDP + H+ + Luteolin 7-O-beta-D-diglucuronide (rxn04642, EC 2.4.1.190)
- H2O + Luteolin 7-O-glucuronide => H+ + Luteolin + beta-D-Glucuronic acid (rxn44071)